Neopikromycin (cpd31312) in ModelSEED biochemistry

formula C28H48NO8, charge 1, mass 525.3302; SMILES C[C@H]1C(=O)O[C@H]([C@@H](C)O)[C@H](C)/C=C/C(=O)[C@H](C)C[C@H](C)[C@H](O[C@@H]2O[C@H](C)C[C@H]([NH+](C)C)[C@H]2O)[C@@H](C)C1=O; InChIKey SXXXXTQMWPXIES-VJNSTPMQSA-O

Synonyms: (3R,5R,6S,7S,9R,11E,13R,14S)-14-[(1R)-1-hydroxyethyl]-3,5,7,9,13-pentamethyl-2,4,10-trioxo-1-oxacyclotetradec-11-en-6-yl 3,4,6-trideoxy-3-(dimethylazaniumyl)-beta-D-xylo-hexopyranoside; neopicromycin

KEGG C20739; MetaCyc CPD-15997; ChEBI 77350

Formed in:
- NADPH + O2 + H+ + Narbomycin => H2O + NADP + Neopikromycin (rxn40374)
- O2 + 2 H+ + Narbomycin + 2 Reduced-ferredoxins <=> H2O + 2 Oxidized-ferredoxins + Neopikromycin (rxn43311)
- O2 + 2 H+ + Narbomycin + 2 reduced [2Fe-2S]-[ferredoxin] <=> H2O + Neopikromycin + 2 oxidized [2Fe-2S]-[ferredoxin] (rxn51196)
Consumed in:
- O2 + 2 H+ + 2 Reduced-ferredoxins + Neopikromycin <=> H2O + 2 Oxidized-ferredoxins + Novapikromyin (rxn41798, EC 1.14.15.33)